Candidate Homo sapiens genes, from OCR of the figure and alias matching: CUL3, RBX1, GSK3A, CUL1, KEAP1, SKP1, GSK3B

Caption: NRF2 is negatively regulated by three E3 ubiquitin ligase complexes: the KEAP1-CUL3-RBX1 complex, the β-TrCP-SKP1-CUL1-RBX1 complex, and HRD1. When NRF2 protein levels increase following exposure to reactive oxygen species (ROS), electrophiles, or autophagy dysregulation, NRF2 translocates to the nucleus, dimerizes with sMAF proteins, and together they bind the antioxidant response element (ARE) to activate the transcription of its target genes. Examples of the general processes regulated by NRF2 target genes are indicated.
Paper: NRF2 and the hallmarks of cancer. Montserrat Rojo de la Vega, et al. Cancer Cell. 2018 Jul 9;34(1):21-43. PMC6039250, F2
Pathway figure: NRF2 and the hallmarks of cancer
